MNXR157385: Fatty Acid Beta Oxidation (C20:5->C18:5), Mitochondrial

Reaction: NADH + acetyl-CoA + FADH2 + 3 H(+) + 3,6,9,12,15-Octadecapentenoyl Coenzyme A = (5Z,8Z,11Z,14Z,17Z)-eicosapentaenoyl-CoA + FAD + CoA + NAD(+) + H2O
Mass and charge balanced.

The same reaction in each source database:
- BiGG FAOXC205C185m (Fatty Acid Beta Oxidation (C20:5->C18:5), Mitochondrial): Acetyl-CoA + Flavin adenine dinucleotide reduced + H+ + Nicotinamide adenine dinucleotide - reduced + 3,6,9,12,15-Octadecapentenoyl Coenzyme A = Coenzyme A + Flavin adenine dinucleotide oxidized + H2O H2O + Nicotinamide adenine dinucleotide + 5,8,11,14,17-Eicosapentenoyl Coenzyme A
